Galectin
Organism: Homo sapiens
Source: Matrisome, subsubclass

Members (50):
1. B0QYC9, B1ANM0, B4DWP7, E9PJ77, E9PN19, E9PNC2, E9PPL1, E9PPM4, E9PRN3, F6V2D4, F8WCQ5, F8WEI7, G3V3R6, G3V407, H7BXD8, J3KRF0, J3KS82, J3KSA0, J3KSV0, J3KSY2, J3KT17, J3QKK6, J3QKS2, J3QR96, J3QRN8, J3QS92, J3QSC5, J3QSH0, K7EPS0, LGALS1, LGALS12, LGALS13, LGALS14, LGALS16, LGALS2, LGALS3, LGALS4, LGALS7B, LGALS8, LGALS9, LGALS9B, LGALS9C, M0QZ93, M0R015, M0R108, M0R163, M0R1B2, M0R281, M0R349, Q5T3P9